Pathway figure: DNA repair pathways and implicated proteins
Paper: Complex DNA repair pathways as possible therapeutic targets to overcome temozolomide resistance in glioblastoma. Koji Yoshimoto, et al. Front Oncol. 2012;2:186. PMC3514620, FIGURE 2
Possible Homo sapiens genes, matched automatically to the figure's text: MSH6, MPG, ATM, FANCM, ATR, ATRIP, FANCI, MDC1, PALB2, SSB

Caption: Schematic illustration of DNA repair pathways and implicated proteins. Mismatch repair (MMR) functions in the repair of base substitution mutations as well as small insertions/deletions caused by replication errors. The heterodimeric complex of MSH2 and MSH6 recognizes base mismatches and single-base insertions/deletions, whereas the MSH2 and MSH6 complex (not described in this schema) detect larger insertions/deletions. These complexes recruit another heterodimeric complex made up of MLH1 and PMS2 to initiate the repair process by excision of mismatches and insertions/deletions and re-synthesis of the DNA strand. In base excision repair (BER), a damaged base is recognized by a DNA glycosylase enzyme. Of all DNA glycosylase, DNA glycosylase (MPG) [alkylpurine-DNA-N-glycosylase (APNG)] recognizes and removes alkylated bases before apurinic/apyrimidinic endonuclease 1 (APE1) recognizes the abasic sites and cleaves the 5′ end of the DNA. In the major BER pathway, as a short-patch pathway, DNA polymerase β (polyβ) excises the 3′ end of the DNA and fills the gap. Finally, the XRCC1-ligase III complex catalyzes the formation of phosphodiester bonds and completes the repair process. Poly (ADP-ribose) polymerase (PARP) recognizes single-strand breaks and initiates the repair process in an overlapping manner with BER. For DSB repair, non-homologous end-joining (NHEJ) and homologous recombination (HR) are utilized in the repair mechanism. In NHEJ, DSB are recognized by the Ku70/80 proteins, which bind and activate the protein kinase DNA-PKcs, recruiting XRCC4 and DNA ligase IV (Lig IV) to seal the gap. In HR, the MRE-11-RAD50-NBS1 (MRN) complex act as a sensor of DSB and binds to the break ends. Ataxia telangiectasia mutated (ATM) is then recruited to the sites of the breaks where ATM is phosphorylated and activates H2AX, generating phosphorylated H2AX (γ H2AX). DNA damage checkpoint protein 1 (MDC1) binds γ H2AX and the recombination process begins. Replication stress causes single-stranded DNA and induces subsequent DSB. In this case, single-stranded DNA is bound by replication protein A (RPA), which recruits ATR and ATR-interacting protein (ATRIP) to the break site. Rad17 and 9-1-1 are subsequently recruited to ATR-ATRIP, which is finally activated with the aid of DNA topoisomerase II-binding protein 1 (TOPBP1). In the process of HR, the BRCA1 complex with MDC1 has an essential role in damage detection. The subsequent BRCA1-BRCA1-partner and localizer of BRCA2 (PALB2)-BRCA2 complex is important in mediating HR. BRCA2-mediated Rad51 recruitment is crucial for HR. Rad52 is also needed for RAd51 to enable access to single-stranded DNA coated with RPA. The Fanconi anemia (FA) pathway functions during translesion DNA synthesis (TLS) in the repair of DNA interstrand cross-links (ICLs). ICLs are recognized by FANCM and the FA core complex, which monoubiquitinates FANCD2 and FANCI, thereby recruiting nucleases and other mediator proteins to facilitate the repair process. Recent studies have shown that the FA pathway regulates not only ICL, but also HR, possibly mediating BRCA2 and Rad51 function. The MGMT and nucleotide excision repair (NER) pathways are not described in this schema.
